Candidate Homo sapiens genes, from OCR of the figure and alias matching: LAT, PLCG1, LCK, ITK, GRB2, ZAP70, CD4

Caption: Arrow- and diamond-heads denote activation and inhibition of substrate molecules, respectively. TCR stimulation is achieved through αCD3 (green) binding. Subsequent Erk activation (black) controlled using small molecule inhibitors sanguinarine (blue) and U0126 (red).
Paper: Multiple Model-Informed Open-Loop Control of Uncertain Intracellular Signaling Dynamics. Jeffrey P. Perley, et al. PLoS Comput Biol. 2014 Apr;10(4):e1003546. PMC3983080, F1
Pathway figure: Multiple Model-Informed Open-Loop Control of Uncertain Intracellular Signaling Dynamics
